# Targets of PAF1

Organism: Saccharomyces cerevisiae S288C
Source: Saccharomyces Genome Database

Activated targets (10):
- PHO5 (YBR093C), acid phosphatase PHO5
- ATG1 (YGL180W), serine/threonine protein kinase ATG1
- PHO81 (YGR233C), Pho81p
- SPL2 (YHR136C), Spl2p: Northern assay
- ATG7 (YHR171W), Atg7p
- ATG36 (YJL185C), Atg36p
- VPS36 (YLR417W), ESCRT-II subunit protein VPS36
- PHO84 (YML123C), phosphate transporter PHO84
- FET4 (YMR319C), Fet4p: Northern assay
- VTC3 (YPL019C), vacuolar transporter chaperone: Northern assay

Repressed targets (10):
- ATG9 (YDL149W), autophagy protein ATG9
- SIT1 (YEL065W), siderophore transporter
- ARN1 (YHL040C), siderophore transporter
- ATG32 (YIL146C), mitophagy protein ATG32: cellular response to glucose starvation
- ATG10 (YLL042C), E2-like conjugating enzyme
- SNF7 (YLR025W), ESCRT-III subunit protein SNF7
- ATG39 (YLR312C), Atg39p
- ATG40 (YOR152C), Atg40p
- FIT2 (YOR382W), Fit2p
- ATG11 (YPR049C), autophagy protein ATG11: cellular response to glucose starvation

Regulator gene: YBR279W, Paf1p
